Bleaching Agents
Mus musculus, Comparative Toxicogenomics Database, MeSH D057886

Bleaching Agents results in decreased expression of mRNA:
- Tyr (PMID 21071833)
